Aureothin biosynthetic gene cluster (DoBISCUIT)

Organism: Streptomyces thioluteus; strain HKI-227

Genes, in cluster order
- aurD (Aureo_00010, AJ575648 2154-2969, +): putative transcriptional regulator. SARP family; 4.1 transcriptional regulator
- aurE (Aureo_00020, AJ575648 4546-3029, -): putative carboxylic acid--CoA ligase putative acyl-CoA synthetase. 2.2 modification addition of starter unit; EC 6.2.1.-
  PMID 14700630: Iteration as programmed event during polyketide assembly; molecular analysis of the aureothin biosynthesis gene cluster. (Chem Biol. , 2003) PMID 23606628: Multifactorial control of iteration events in a modular polyketide assembly line. (Angew Chem Int Ed Engl. , 2013) Curator's comment: [PMID:14700630](2003) aureothin生合成gene clusterの同定論文。 配列解析からの機能推定。 AurE: Acyl-CoA ligase aur PKS primer p-nitrobenzoate(PNBA)をCoA thioesterとして活性化すると提唱。 --- [PMID:23606628](2013) module1での反復過程について調査している。 ΔaurE mutantはaureothin非産生。発現plasmidによるaurEでの相補で産生は回復した。 また、PNBA-CoAの代理としてPNBA-SNACを補充してもaureothin生合成を回復した。 よって、AurEはstarter unit活性化に関連するが、PKS primingには関与しない。 Related Reference ACC Q9EY88 PmId PMID 11152072: Identification of Amycolatopsis sp. strain HR167 genes, involved in the bioconversion of ferulic acid to vanillin. (Appl Microbiol Biotechnol. , 2000) Curator's comment: 158th(Q9EY88) 36%, 8e-66 Amycolatopsis sp. HR167_fcs Feruloyl-CoA synthetase Amycolatopsis sp. strain HR167からech (encoding enoyl-CoA hydratase/aldolase), fcs (encoding an unusual feruloyl-CoA synthetase)を含む4kb断片をクローニングしてシークエンス。 この断片をE. coliに導入するとferulic acid → vanillinへtransformできるようになり、feruloyl-CoA synthetase活性、enoyl-CoA hydratase/aldolase活性が検出された。
- aurF (Aureo_00030, AJ575648 4858-5868, +): para-aminobenzoate N-oxygenase. 2.2 modification addition of starter unit
  PMID 14700630: Iteration as programmed event during polyketide assembly; molecular analysis of the aureothin biosynthesis gene cluster. (Chem Biol. , 2003) PMID 15038705: Biosynthetic origin of the rare nitroaryl moiety of the polyketide antibiotic aureothin: involvement of an unprecedented N-oxygenase. (J Am Chem Soc. , 2004) PMID 18458342: In vitro reconstitution and crystal structure of p-aminobenzoate N-oxygenase (AurF) involved in aureothin biosynthesis. (Proc Natl Acad Sci U S A. , 2008) PMID 20798054: Four-electron oxidation of p-hydroxylaminobenzoate to p-nitrobenzoate by a peroxodiferric complex in AurF from Streptomyces thioluteus. (Proc Natl Acad Sci U S A. , 2010) PMID 21678538: A ribonucleotide reductase-like electron transfer system in the nitroaryl-forming N-oxygenase AurF. (Chembiochem. , 2011) PMID 24973817: Characterization of the N-oxygenase AurF from Streptomyces thioletus. (Bioorg Med Chem. , 2014) PMID 26588098: Computational Examination on the Active Site Structure of a (Peroxo)diiron(III) Intermediate in the Amine Oxygenase AurF. (Inorg Chem. , 2015) Curator's comment: [PMID: 14700630](2003) aureothin生合成gene clusterの同定論文。 AurF: amine oxidase AurFは既知のタンパクやmotifとの相同性はないが、S.lividans ZX1における異種性発現によってaureothin生合成に関与するN-oxidaseであることが確かめられた(unpublished data)。 -- そのunpublished dataの報告 [PMID: 15038705](2004) abstract クローニング、異種性発現、不活化実験により、N-oxugenease AurFがp-aminobenzoate(PABA)→p-nitrobenzoate(PNBA)への合成を担うことが明らかになった。 また、ラベリング実験により、PNBAがPKS starter unitであることも示され
- aurA (Aureo_00040, AJ575648 5990-11710, +): polyketide synthase. iterative; 1.1 PKS
  modules and substrates: 0; 1 methylmalonyl-CoA
  domain order (lower case is inactive): ACP - KS - AT - DH - KR - ACP
  PMID 14700630: Iteration as programmed event during polyketide assembly; molecular analysis of the aureothin biosynthesis gene cluster. (Chem Biol. , 2003) PMID 15812854: Functional analysis of the aureothin iterative type I polyketide synthase. (Chembiochem. , 2005) PMID 22799266: Interchenar retrotransfer of aureothin intermediates in an iterative polyketide synthase module. (J Am Chem Soc. , 2012) PMID 23606628: Multifactorial control of iteration events in a modular polyketide assembly line. (Angew Chem Int Ed Engl. , 2013) Curator's comment: [PMID: 14700630](2003) aureothin生合成gene clusterの同定論文。 AurA: polyketide synthase(module 1) 詳細な配列解析と、aureothin生合成遺伝子フルセットの異種性発現から、5つの伸長・還元サイクルの触媒に4つのPKS modulesで十分であるということが証明された。module構造とAT基質特異性から、aureothin PKSの最初のmuduleであるAurAが2回使用されるということが強く示唆された。 --- [PMID: 15812854](2005) 反復性質についての続報。 AurAB fusion proteinの異種性発現により、AurAの反復性質を証明。 --- [PMID: 22799266](2012) abstract 反復性質についての続報。 PKS moduleの反復利用について、domain不活化解析から推定。 AurAのN末は反復過程に関与しない。 --- [PMID:23606628](2013) 反復性質についての続報。 truncated mutantをテストし、AurAのN末(ACP)はaureothin PKSのprimingに必須でないことがわかった。 AurAのN末にあるACP+KS1をavermectionのAT+ACP+KS1に変更したmutantは、starterにL-isoleucine由来2-methylbutyrate unitを取り込み、鎖伸長で反復のないaverpyroneを産生した。よって、AurAのKS1 domainは反復現象で重要な役割を果たす。 TEを削除して中間体を検出。AurA and AurBの中間体は予想通りのものが検出され、長い骨格や短い骨格の代謝産物は産生されなかった。 aurA and aurEをS. lividans ZX1に導入した株にPNBAの補充して得られたpolykeidesは、di- and triketide中間体に加え、最高4ラウンドの伸長に由来するものも検出された。 総合すれば、KS1は明らかに反復を媒介するが、下流のmodule 2(KS2)がaureothin polyke
- aurG pabAB (Aureo_00050, AJ575648 11811-13832, +): putative aminodeoxychorismate synthase putative 4-amino-4-deoxychorismate synthase. 2.2 modification addition of starter unit; EC 2.6.1.85
  PMID 14700630: Iteration as programmed event during polyketide assembly; molecular analysis of the aureothin biosynthesis gene cluster. (Chem Biol. , 2003) Curator's comment: aureothin生合成gene clusterの同定論文。 AurG: PABA synthase AurG(695aa)はbifunctional PABA synthasesのグループに高い相同性がある。 PKS starter unitであるPNBA(PABA derivative)の合成に関与すると考えられている。 Related Reference ACC P72539 PmId PMID 9044253: Identification and analysis of genes from Streptomyces pristinaespiralis encoding enzymes involved in the biosynthesis of the 4-dimethylamino-L-phenylalanine precursor of pristinamycin I. (Mol Microbiol. , 1997) Curator's comment: 27th(P72539) 48%, 1e-154 Streptomyces pristinaespiralis_papA PapA papA, papB, papC, papMはpristinamycin I (PI) precursor 4-dimethylamino-L-phenylalanine (DMPAPA)生合成に関連すると示唆される。 papA mutantはPI非産生、DMPAPAを添加すると産生回復する。 ACC P32483 PmId PMID 11782498: The candicidin gene cluster from Streptomyces griseus IMRU 3570. (Microbiology. , 2002) Curator's comment: 33rd(P32483) 49%, 1e-152 Streptomyces griseus_pab Para-aminobenzoate synthase(EC 2.6.1.85) aureothin生合成gene cluster同定論文[PMID: 14700630]において、pabABに似ているStreptomyces griseus_PabABのref.として、このentryの登録論文[PMID: 8472954]が挙げられている。 pabABの置換はcandicidin産生を廃止し、これはPABAの添加によってのみ回復した。 ACC Q56151 PmId PMID 8704974: A role for pabAB, a p-aminobenzoate synthase gene of Streptomyces venezuelae ISP5230, in chloramphenicol biosynthesis. (Microbiology. , 1996) Curator's comment: 44th(Q56151) 47%, 1e-140 Streptomyces venezuelae_pabAB P-aminobenzoic
- aurH (Aureo_00060, AJ575648 13938-15158, +): cytochrome P450. furan ring; 3.3 modification reduction
  PMID 14700630: Iteration as programmed event during polyketide assembly; molecular analysis of the aureothin biosynthesis gene cluster. (Chem Biol. , 2003) PMID 15612710: Formation of the aureothin tetrahydrofuran ring by a bifunctional cytochrome p450 monooxygenase. (J Am Chem Soc. , 2004) PMID 18690656: Chemoenzymatic total synthesis of the antiproliferative polyketide (+)-(R)-aureothin. (Chembiochem. , 2008) PMID 18855960: Sequential asymmetric polyketide heterocyclization catalyzed by a single cytochrome P450 monooxygenase (AurH). (Angew Chem Int Ed Engl. , 2008) PMID 21280577: Structural fine-tuning of a multifunctional cytochrome P450 monooxygenase. (J Am Chem Soc. , 2011) Curator's comment: [PMID: 14700630](2003) aureothin生合成gene clusterの同定論文。 配列解析からの機能推定。 AurH: Cyt P-450 hydroxylase フラン環形成に関与していると考えられている。 --- [PMID: 15612710](2004) abstract 同じグループによる続報。 クローニング、異種性発現、不活化実験から、bifunctional cytochrome P450 monooxygenase_AurHは、フラン環の立体選択的形成に必要十分であり、引き続いて起こる2つの新しいC-O結合に関与することが明らかになった。 --- [PMID: 18690656](2008) abstract 合成したvinyl iodideをAurI によって位置選択的にメチル化した後、bifunctional monooxygenase AurHとStille couplingによって不斉ヘテロ環形成し、(+)-(R)-aureothinを不斉合成した。 --- [PMID: 18855960](2008) abstract 1つのmonooxygenase AurHが、2つのC-O結合を連続的に組み込んでtetrahydrofuran環を形成することを実験的に確認している。 --- [PMID: 21280577](2011) abstract AurH変異体の4つの結晶構造解析。この結果をcomputational docking, site-directed mutagenesis, 化学分析と組み合わせ、基質認識におけるスイッチ機能のメカニズムについて考察している。 --- 参考)[PMID: 25250512](2014) multifunctional oxygenasesに関するまとめ。 multif
- aurB (Aureo_00070, AJ575648 15244-21738, +): polyketide synthase. 1.1 PKS
  modules and substrates: 2 malonyl-CoA
  domain order (lower case is inactive): KS - AT - DH - ER - KR - ACP
  PMID 14700630: Iteration as programmed event during polyketide assembly; molecular analysis of the aureothin biosynthesis gene cluster. (Chem Biol. , 2003) PMID 15812854: Functional analysis of the aureothin iterative type I polyketide synthase. (Chembiochem. , 2005) Curator's comment: [PMID: 14700630](2003) aureothin生合成gene clusterの同定論文。 AurB: polyketide synthase(module2) --- [PMID: 15812854](2005) 反復性質についての続報。 AurAB fusion proteinの異種性発現により、AurAの反復性質を証明。
- aurC (Aureo_00080, AJ575648 21801-28406, +): polyketide synthase. 1.1 PKS
  modules and substrates: 3 methylmalonyl-CoA; 4
  domain order (lower case is inactive): KS - AT - ACP - KS - at - ACP - TE
  PMID 14700630: Iteration as programmed event during polyketide assembly; molecular analysis of the aureothin biosynthesis gene cluster. (Chem Biol. , 2003) PMID 15812854: Functional analysis of the aureothin iterative type I polyketide synthase. (Chembiochem. , 2005) Curator's comment: [PMID: 14700630](2003) aureothin生合成gene clusterの同定論文。 AurC: polyketide synthase(module3-4+TE) module 4のAT domainはactive siteも基質決定motifも見当たらないことからinactiveであり、module 3が(module 1でのように)反復方式で繰り返し使用されてunit伸長をしていると考察している。 --- [PMID: 15812854](2005) 反復性質についての続報。 KS4 and ACP4 domainのpoint mutaion実験から、異常なAT domainにも関わらずmodule 4がpolyketide生合成に関与することが明らかになっている。
- aurI (Aureo_00090, AJ575648 28440-29132, +): O-methyltransferase. gamma-pyrone ring moiety; 3.2 modification methylation

PKS Type: TypeI iterative
Starter Unit: p-nitrobenzoate
Chain Length: 6
Sugar Unit: none
Activity: Antitumor, Antifungal, Insecticidal
Composition: C22H23NO6, Aureothin

References
Iteration as programmed event during polyketide assembly; molecular analysis of the aureothin biosynthesis gene cluster. He J, Hertweck C. Chem Biol. 10 (2003) 1225-32, PMID 14700630
Biosynthetic origin of the rare nitroaryl moiety of the polyketide antibiotic aureothin: involvement of an unprecedented N-oxygenase. He J, Hertweck C. J Am Chem Soc. 126 (2004) 3694-5, PMID 15038705
Formation of the aureothin tetrahydrofuran ring by a bifunctional cytochrome p450 monooxygenase. He J, Muller M, Hertweck C. J Am Chem Soc. 126 (2004) 16742-3, PMID 15612710
Functional analysis of the aureothin iterative type I polyketide synthase. He J, Hertweck C. Chembiochem. 6 (2005) 908-12, PMID 15812854
Dissection of the late steps in aureothin biosynthesis. Muller M, He J, Hertweck C. Chembiochem. 7 (2006) 37-9, PMID 16292785
In vitro reconstitution and crystal structure of p-aminobenzoate N-oxygenase (AurF) involved in aureothin biosynthesis. Choi YS, Zhang H, Brunzelle JS, Nair SK, Zhao H. Proc Natl Acad Sci U S A. 105 (2008) 6858-63, PMID 18458342
Chemoenzymatic total synthesis of the antiproliferative polyketide (+)-(R)-aureothin. Werneburg M, Hertweck C. Chembiochem. 9 (2008) 2064-6, PMID 18690656
Sequential asymmetric polyketide heterocyclization catalyzed by a single cytochrome P450 monooxygenase (AurH). Richter ME, Traitcheva N, Knupfer U, Hertweck C. Angew Chem Int Ed Engl. 47 (2008) 8872-5, PMID 18855960
Four-electron oxidation of p-hydroxylaminobenzoate to p-nitrobenzoate by a peroxodiferric complex in AurF from Streptomyces thioluteus. Li N, Korboukh VK, Krebs C, Bollinger JM Jr. Proc Natl Acad Sci U S A. 107 (2010) 15722-7, PMID 20798054
Structural fine-tuning of a multifunctional cytochrome P450 monooxygenase. Zocher G, Richter ME, Mueller U, Hertweck C. J Am Chem Soc. 133 (2011) 2292-302, PMID 21280577
A ribonucleotide reductase-like electron transfer system in the nitroaryl-forming N-oxygenase AurF. Fries A, Bretschneider T, Winkler R, Hertweck C. Chembiochem. 12 (2011) 1832-5, PMID 21678538
Interchenar retrotransfer of aureothin intermediates in an iterative polyketide synthase module. Busch B, Ueberschaar N, Sugimoto Y, Hertweck C. J Am Chem Soc. 134 (2012) 12382-5, PMID 22799266
Multifactorial control of iteration events in a modular polyketide assembly line. Busch B, Ueberschaar N, Behnken S, Sugimoto Y, Werneburg M, Traitcheva N, He J, Hertweck C. Angew Chem Int Ed Engl. 52 (2013) 5285-9, PMID 23606628
Characterization of the N-oxygenase AurF from Streptomyces thioletus. Chanco E, Choi YS, Sun N, Vu M, Zhao H. Bioorg Med Chem. 22 (2014) 5569-77, PMID 24973817
Computational Examination on the Active Site Structure of a (Peroxo)diiron(III) Intermediate in the Amine Oxygenase AurF. Jayapal P, Ansari A, Rajaraman G. Inorg Chem. 54 (2015) 11077-82, PMID 26588098